HSP90AB1: innate immunity interactions
Curated in InnateDB. Organism: Homo sapiens.

- CTNNB1 physically interacts with HSP90AB1 (physical interaction). coimmunoprecipitation, kidney cell line, PMID 15492215
- Complex of 17 interactors (physical association). anti tag coimmunoprecipitation, epithelial cell, embryonic kidney cell line, PMID 21827211
- HSP90AB1 interacts with AKT1 (physical association). anti tag coimmunoprecipitation, kidney cell line, PMID 10995457; affinity chromatography technology, PMID 10995457
- HSP90AB1 interacts with YWHAE (physical association). anti tag coimmunoprecipitation, epithelial cell, embryonic kidney cell line, PMID 20462248; affinity chromatography technology, PMID 20462248
- IKBKG interacts with HSP90AB1 (physical association). anti tag coimmunoprecipitation, embryonic kidney cell line, PMID 14743216
- ISG15 interacts with HSP90AB1 (physical association). affinity chromatography technology, PMID 16009940; unspecified method, epithelial cell, cervical cancer cell line, PMID 16009940
- SKP1 interacts with HSP90AB1 (physical association). pull down, PMID 18818696
- STARD13 interacts with HSP90AB1 (physical association). two hybrid, PMID 14697242
- Ubiquitination reaction involving HSP90AB1 and UBB (ubiquitination reaction). ubiquitinase assay, T cell, T-lymphocyte cell line, PMID 24816145